Hypermethioninemia
Source: PathBank, through Pathway Commons. Organism: Homo sapiens.
Pathway Commons derived these pairs by rule from the database's reactions. Any PMIDs belong to those reactions, and may not test the pair.

Relations between its molecules:
AHCY catalyses a step that precedes the step catalysed by BHMT [PMID 2596825, 8798461, 9281325, 9586999, 12590576, 18457970 and 1 more]; CBS [PMID 681363, 1711890, 6456763, 7305945, 9586999, 10052942 and 4 more]; MTR [PMID 2407589, 2596825, 8968736, 8968737, 9013615, 9586999 and 3 more].
AMD1 catalyses a step that precedes the step catalysed by SRM [PMID 2069720, 2460457, 8343131, 10029540, 11583147].
BHMT catalyses a step that precedes the step catalysed by CBS, IL4I1, MTR; MARS1 [PMID 8798461, 11714285, 18457970]; MAT2A, MAT2B [PMID 8798461, 9175157, 9281325, 10514445, 10644686, 12163696 and 1 more].
CBS catalyses a step that precedes the step catalysed by BHMT; CTH [PMID 681363, 6456763, 10052942, 10212249, 11524006, 19261609 and 1 more].
Each of MAT2A, MAT2B catalyses a step that precedes the step catalysed by AMD1 [PMID 2460457, 9175157, 10029540, 10514445, 10644686, 11583147 and 1 more].
MTAP catalyses a step that precedes the step catalysed by IL4I1, MARS1, MAT2A, MAT2B.
MTFMT catalyses a step that precedes the step catalysed by SHMT1.
MTHFR catalyses a step that precedes the step catalysed by MTR [PMID 2383427, 2407589, 9013615, 11929966, 29891918].
MTR catalyses a step that precedes the step catalysed by IL4I1; MARS1 [PMID 2407589, 8968737, 9013615, 10978155, 11714285]; MAT2A, MAT2B [PMID 2407589, 8968736, 8968737, 9013615, 9175157, 10514445 and 3 more]; SHMT1 [PMID 2407589, 8505317, 8611185, 8968736, 9013615, 9038835].
SHMT1 catalyses a step that precedes the step catalysed by CBS [PMID 681363, 8505317, 19531479]; MAT2A, MAT2B; MTHFR [PMID 2383427, 7726158, 8505317, 9753690, 11929966, 29891918].
SRM catalyses a step that precedes the step catalysed by MTAP [PMID 2069720, 2543672, 2730590, 3091600, 6785752, 8343131 and 3 more].
acceptor is consumed under control of CHDH [PMID 23906661].
choline is consumed under control of CHDH [PMID 12951056, 14429690, 15321791, 23906661].
water is consumed under control of MAT2A, MAT2B.
S-adenosyl-L-methionine is consumed under control of AMD1 [PMID 2460457]; DNMT1 [PMID 1594447].
ATP is consumed under control of MARS1, MAT2A, MAT2B.
glycine is consumed under control of DNMT1.
Each of S-adenosylmethioninamine, putrescine is consumed under control of SRM.
Each of (6R)-5,10-methylenetetrahydrofolate(2-), NADH is consumed under control of MTHFR.
10-formyltetrahydrofolic acid is consumed under control of MTFMT.
5-methyltetrahydrofolic acid is consumed under control of MTR [PMID 8968736, 9013615].
L-homoserine is consumed under control of CBS.
L-methionine is consumed under control of IL4I1, MARS1, MAT2A, MAT2B, MSRB2, MSRB3.
S-adenosyl-L-homocysteine is consumed under control of AHCY [PMID 2596825, 12590576, 26974671].
L-serine is consumed under control of CBS; SHMT1 [PMID 8505317, 8611185, 9038835].
homocysteine is consumed under control of BHMT, CBS; MTR [PMID 20532609].
L-cystathionine is consumed under control of BHMT; CTH [PMID 10212249, 10727430, 15189131, 19261609].
5'-S-methyl-5'-thioadenosine is consumed under control of MTAP [PMID 2543672, 3091600, 6785752, 8687427, 16000004, 22464254].
glycine betaine is consumed under control of BHMT [PMID 8798461, 9281325, 18230605, 18457970, 23665415].
phosphate(3-) is consumed under control of MTAP.
5,6,7,8-tetrahydrofolic acid is consumed under control of SHMT1.
Each of acceptor, choline is used to produce electron donor, glycine betaine.
water is used to produce S-adenosyl-L-methionine, diphosphate(4-), phosphate(3-).
S-adenosyl-L-methionine is used to produce sarcosine [PMID 10843803, 11810299]; S-adenosylmethioninamine; S-adenosyl-L-homocysteine [PMID 1528988, 1594447, 1847521, 1965190, 2001229, 2403362 and 29 more].
ATP is used to produce S-adenosyl-L-methionine, adenosine 5'-monophosphate, diphosphate(4-), phosphate(3-).
glycine is used to produce S-adenosyl-L-homocysteine, sarcosine [PMID 10843803, 11810299].
Each of S-adenosylmethioninamine, putrescine is used to produce 5'-S-methyl-5'-thioadenosine, spermidine.
(6R)-5,10-methylenetetrahydrofolate(2-) is used to produce 5-methyltetrahydrofolic acid [PMID 1119805, 2383427]; NAD(+).
10-formyltetrahydrofolic acid is used to produce 5,6,7,8-tetrahydrofolic acid.
5-methyltetrahydrofolic acid is used to produce L-methionine [PMID 8968736, 9013615]; 5,6,7,8-tetrahydrofolic acid.
L-homoserine is used to produce L-cystathionine.
L-methionine is used to produce 4-methylthio-2-oxobutanoic acid, S-adenosyl-L-methionine, ammonia, diphosphate(4-), hydrogen peroxide, methionine S-oxide, phosphate(3-); adenosine 5'-monophosphate [PMID 911815, 1874447, 1998498, 2176490, 2785919, 3170595 and 23 more].
S-adenosyl-L-homocysteine is used to produce adenosine [PMID 2596825, 12590576]; homocysteine.
NADH is used to produce 5-methyltetrahydrofolic acid, NAD(+).
L-serine is used to produce water; (6R)-5,10-methylenetetrahydrofolate(2-), glycine [PMID 8505317, 8611185, 9038835]; L-cystathionine [PMID 681363, 9790750].
homocysteine is used to produce 5,6,7,8-tetrahydrofolic acid, L-cystathionine, L-methionine, N,N-dimethylglycine, water.
L-cystathionine is used to produce homocysteine; L-cysteine [PMID 10727430, 15189131]; 2-oxobutanoic acid [PMID 10212249, 19261609].
Each of 5'-S-methyl-5'-thioadenosine, phosphate(3-) is used to produce L-methionine, S-methyl-5-thio-alpha-D-ribose 1-phosphate.
glycine betaine is used to produce L-methionine, N,N-dimethylglycine [PMID 9281325].
5,6,7,8-tetrahydrofolic acid is used to produce (6R)-5,10-methylenetetrahydrofolate(2-), glycine.
AHCY controls production of adenosine [PMID 1711890, 2596825, 7305945, 9586999, 12590576, 18769049]; homocysteine [PMID 18487201].
AMD1 controls production of S-adenosylmethioninamine.
BHMT controls production of L-methionine, N,N-dimethylglycine [PMID 9281325]; homocysteine.
CBS controls production of water; L-cystathionine [PMID 10052942, 11524006].
CHDH controls production of electron donor, glycine betaine.
CTH controls production of L-cysteine [PMID 10727430, 15189131]; 2-oxobutanoic acid [PMID 6456763, 10212249, 11578145, 16037612, 16444005, 19261609].
DNMT1 controls production of sarcosine; S-adenosyl-L-homocysteine [PMID 1594447].
IL4I1 controls production of ammonia, hydrogen peroxide [PMID 17356132]; 4-methylthio-2-oxobutanoic acid.
MARS1 controls production of adenosine 5'-monophosphate, diphosphate(4-).
Each of MAT2A, MAT2B controls production of S-adenosyl-L-methionine, diphosphate(4-), phosphate(3-).
Each of MSRB2, MSRB3 controls production of methionine S-oxide.
MTAP controls production of L-methionine, S-methyl-5-thio-alpha-D-ribose 1-phosphate.
MTFMT controls production of 5,6,7,8-tetrahydrofolic acid.
MTHFR controls production of 5-methyltetrahydrofolic acid [PMID 7647779, 9719624]; NAD(+).
MTR controls production of L-methionine [PMID 8968736, 9013615]; 5,6,7,8-tetrahydrofolic acid.
SHMT1 controls production of glycine [PMID 627563, 8505317, 8611185, 9038835]; (6R)-5,10-methylenetetrahydrofolate(2-) [PMID 8505317, 8611185, 9038835].
SRM controls production of spermidine; 5'-S-methyl-5'-thioadenosine [PMID 2069720, 2730590, 8343131].
acceptor reacts with choline.
water reacts with ATP, L-methionine.
S-adenosyl-L-methionine reacts with glycine [PMID 10843803, 11810299].
ATP reacts with L-methionine.
S-adenosylmethioninamine reacts with putrescine.
(6R)-5,10-methylenetetrahydrofolate(2-) reacts with NADH.
5-methyltetrahydrofolic acid reacts with homocysteine.
L-homoserine reacts with L-serine.
L-serine reacts with 5,6,7,8-tetrahydrofolic acid, homocysteine.
homocysteine reacts with glycine betaine.
5'-S-methyl-5'-thioadenosine reacts with phosphate(3-).
Found in complexes with one another: MAT2A, MAT2B [PMID 14681455, 25075345].

Genes (19): AHCY, AMD1, BHMT, CBS, CHDH, CTH, DNMT1, IL4I1, MARS1, MAT2A, MAT2B, MSRB2, MSRB3, MTAP, MTFMT, MTHFR, MTR, SHMT1, SRM
Small molecules (37): (6R)-5,10-methylenetetrahydrofolate(2-); 10-formyltetrahydrofolic acid; 2-oxobutanoic acid; 4-methylthio-2-oxobutanoic acid; 5'-S-methyl-5'-thioadenosine; 5,6,7,8-tetrahydrofolic acid; 5-methyltetrahydrofolic acid; ATP; L-cystathionine; L-cysteine; L-homoserine; L-methionine; L-serine; N,N-dimethylglycine; NAD(+); NADH; S-adenosyl-L-homocysteine; S-adenosyl-L-methionine; S-adenosylmethioninamine; S-methyl-5-thio-alpha-D-ribose 1-phosphate; acceptor; adenosine; adenosine 5'-monophosphate; ammonia; choline; diphosphate(4-); electron donor; glycine; glycine betaine; homocysteine; hydrogen peroxide; methionine S-oxide; phosphate(3-); putrescine; sarcosine; spermidine; water